Automatic matches of the figure's words to Homo sapiens gene names (unchecked): HAS2, CD44, APC, GSK3B, CTNNB1

Caption: Proposed molecular mechanism of how HA affects changes in glycosylation and cellular functions through Wnt signaling. This study demonstrates that HA regulates cellular glycosylation and related functions through CD44 via the β-catenin signaling pathway. HA is mainly produced by HAS2 using UDP-GlcNAc and UDP-GlcA as substrates. When HA binds to CD44, it may stabilize β-catenin by preventing its phosphorylation and subsequent degradation. Stabilized β-catenin then accumulates in the cytoplasm and moves to the nucleus, where it influences the transcription of GFAT1/2. As a result, intracellular UDP-GlcNAc levels increase, leading to changes in N- and O-linked glycosylation patterns. These glycosylation changes can affect various cellular behaviors, including proliferation and migration. Interestingly, cells seem to detect extracellular HA levels. In the absence of HA, meaning no HA association with CD44, a compensatory response is triggered, resulting in increased β-catenin accumulation and upregulation of GFAT1/2, which enhances UDP-GlcNAc production. However, in the absence of CD44, cells cannot sense HA, thereby disrupting this signaling pathway. As a result, β-catenin is no longer stabilized, its levels decrease, and the compensatory upregulation of GFAT1/2 cannot occur. Because of the central role of the CD44-β-catenin axis in coordinating glycosylation and cell behavior, targeting this pathway could provide new insights into cancer biology. The dotted line indicates that the exact molecular mechanism remains unclear
Paper: Hyaluronic acid regulates cellular UDP-GlcNAc levels through CD44 to affect glycosylation and cell biological functions. Yue Wang, et al. J Biol Chem. 2026 Feb;302(2). PMC12830202, F11
Pathway figure: Proposed molecular mechanism of how HA affects changes in glycosylation and cellular functions through Wnt signaling
